MNXR178004: protein-Npi-phosphohistidine-sucrose phosphotransferase

Reaction: sucrose (MNXM1104180) [side 1] + Protein-3-phospho-L-histidines (MNXM680840) [side 2] = Protein-Histidines (MNXM680853) [side 2] + sucrose 6(F)-phosphate (MNXM725918) [side 2]
Mass and charge balanced. Transport between compartments.
Compounds:
- sucrose (MNXM1104180; chebi:17992), C12H22O11, charge 0, SMILES OC[C@H]1O[C@@](CO)(O[C@H]2O[C@H](CO)[C@@H](O)[C@H](O)[C@H]2O)[C@@H](O)[C@@H]1O
- Protein-3-phospho-L-histidines (MNXM680840; seedM:cpd27926), C6H7N3O4P*2, charge -1, SMILES [*][NH2+]C(CC1=CN=CN1P(=O)([O-])[O-])C([*])=O
- Protein-Histidines (MNXM680853; seedM:cpd27934), C6H8N3O*2, charge 1, SMILES [*][NH2+][C@@H](CC1=CNC=N1)C([*])=O
- sucrose 6(F)-phosphate (MNXM725918; chebi:57723), C12H21O14P, charge -2, SMILES O=P([O-])([O-])OC[C@H]1O[C@@](CO)(O[C@H]2O[C@H](CO)[C@@H](O)[C@H](O)[C@H]2O)[C@@H](O)[C@@H]1O
EC numbers: 2.7.1.69 (Transferred entry: 2.7.1.191, 2.7.1.192, 2.7.1.193, 2.7.1.194, 2.7.1.195, 2.7.1.196, 2.7.1.197, 2.7.1.198, 2.7.1.199, 2.7.1.200, 2.7.1.201, 2.7.1.202, 2.7.1.203, 2.7.1.204, 2.7.1.205, 2.7.1.206, 2.7.1.207 and 2.7.1.208)

The same reaction in each source database:
- ModelSEED rxn27257 (protein-Npi-phosphohistidine-sucrose phosphotransferase; SUCROSEPHOSPHO-RXN.ce; sucrose transport): Sucrose [inside] + Protein-3-phospho-L-histidines [outside] = 6-Phosphosucrose [outside] + Protein-Histidines [outside]
